Pathway: urea degradation
Organism: Lachancea kluyveri (Yeast) (Saccharomyces kluyveri)

Class: Nitrogen metabolism

Sub-pathway: CO(2) and NH(3) from urea (allophanate route)
Step 1 of 2: Urea amidolyase, gene DUR1,2, UniProt A5H0J2, EC 6.3.4.6, 3.5.1.54
  urea + hydrogencarbonate + ATP = urea-1-carboxylate + ADP + phosphate + H(+) [RHEA:20896]
  urea-1-carboxylate + H2O + 3 H(+) = 2 NH4(+) + 2 CO2 [RHEA:19029]
  Cofactors: biotin
  Function: Involved in uracil catabolism. Hydrolysis of urea to ammonia and CO(2).
Step 2 of 2: Urea amidolyase, gene DUR1,2, UniProt A5H0J2, EC 6.3.4.6, 3.5.1.54
  urea + hydrogencarbonate + ATP = urea-1-carboxylate + ADP + phosphate + H(+) [RHEA:20896]
  urea-1-carboxylate + H2O + 3 H(+) = 2 NH4(+) + 2 CO2 [RHEA:19029]
  Cofactors: biotin
  Function: Involved in uracil catabolism. Hydrolysis of urea to ammonia and CO(2).
